A pathway in Pan troglodytes.

Interactions:
- CH3-(CH2)10-COO- leads to HO-CH-(CH2)10-COO- (promoted by (LOC453744 (CYP1A1), LOC735881 (CYP1A2), CYP3A4, LOC739864 (CYP4A22), CYP2A6, CYP2D6, LOC450857 (CYP2E1)))
- HO-CH-(CH2)10-COO- leads to HOC-(CH2)10-COO- (promoted by (ADH1A, ADH1B, ADH1C, ADH4, ADH6, ADH7))
- HOC-(CH2)10-COO- leads to -OOC-(CH2)10-COO- (promoted by (ALDH1A1, ALDH2 (ACAD10)))
- -OOC-(CH2)10-COO- leads to Beta Oxidation (dashed line)

Genes and proteins (14): CYP1A1, CYP1A2, CYP3A4, CYP4A22, CYP2D6, CYP2E1, ADH1A, ADH1B, ADH1C, ADH4, ADH6, ADH7, ALDH1A1, ACAD10

This is the pathway: Fatty acid omega-oxidation
Organism: Pan troglodytes. WikiPathways WP852.
This pathway was inferred from Homo sapiens pathway WP206(r21113)] with a 93% conversion rate.
Classified as: fatty acid omega degradation pathway; classic metabolic pathway

Dodecanoate, or lauric acid, is found in the fats and oils of both plants and animals, especially coconut and palm kernel oil. This pathway shows the degradation of dodecanoate leading to beta oxidation.